Organism: Saccharomyces cerevisiae S288C
EC: 5.4.99.44
Location: Nucleus
General function: Involved in RNA binding
Specific function: Formation of pseudouridine in the anticodon stem and loop of transfer RNAs

## Reactions
Uracil + alpha-D-ribose 5-phosphate <=> water + Pseudouridine 5'-phosphate

## Metabolites
Uracil; alpha-D-ribose 5-phosphate; Pseudouridine 5'-phosphate; water

## Gene Ontology
Function: catalytic activity; binding; isomerase activity; intramolecular transferase activity; nucleic acid binding; pseudouridine synthase activity; RNA binding
Process: RNA modification; pseudouridine synthesis; metabolic process; macromolecule metabolic process; cellular macromolecule metabolic process; RNA metabolic process

## References
PMID 8641292, PMID 9234674, PMID 9169869

Protein: tRNA pseudouridine synthase 2 (PUS2, YGL063W, UniProt P53167); also called tRNA pseudouridylate synthase 2, tRNA-uridine isomerase 2